Clk3 (MGI:MGI:1098670)
GO-CAM causal activity model. Organism: Mus musculus.

Annotated activities:
- Clk3 acts causally upstream of or within peptidyl-tyrosine phosphorylation [direct assay: PMID 9307018]
- Clk3 acts causally upstream of or within protein autophosphorylation [direct assay: PMID 9307018]
- Clk3 has protein tyrosine kinase activity [direct assay: PMID 9307018]
Other statements:
- Clk3 (located in nucleus) [direct assay: PMID 9307018]